(2R,3S)-3-methylmalate:NAD+ oxidoreductase
KEGG reaction R00994

Equation
2-Oxobutanoate + CO2 + NADH + H+ <=> D-erythro-3-Methylmalate + NAD+

Compounds
* NAD+ (C00003, C21H28N7O14P2)
* NADH (C00004, C21H29N7O14P2)
* CO2 (C00011, CO2)
* H+ (C00080, H)
* 2-Oxobutanoate (C00109, C4H6O3)
* D-erythro-3-Methylmalate (C06032, C5H8O5)

Substrate-product pairs
* NAD+ / NADH (RC00001)
* 2-Oxobutanoate / D-erythro-3-Methylmalate (RC00417)

Pathways
* Valine, leucine and isoleucine biosynthesis (map00290)
* C5-Branched dibasic acid metabolism (map00660)
* Metabolic pathways (map01100)
* 2-Oxocarboxylic acid metabolism (map01210)
* Biosynthesis of amino acids (map01230)

Modules
* Isoleucine biosynthesis, pyruvate => 2-oxobutanoate (M00535)

Enzymes
* 3-isopropylmalate dehydrogenase (EC 1.1.1.85)

Orthologs
* 3-isopropylmalate dehydrogenase (leuB, IMDH, K00052): budding yeast LEU2; Arabidopsis IMD3, IMD2; E. coli leuB

Cross-references
* RHEA: 32718
